Pathway: menaquinone biosynthesis
Organism: Burkholderia pseudomallei (strain K96243)

Class: Quinol/quinone metabolism

Sub-pathway: menaquinol from 1,4-dihydroxy-2-naphthoate
Step 2 of 2: Ubiquinone/menaquinone biosynthesis C-methyltransferase UbiE, gene ubiE (BPSL0637), UniProt Q63XA0, EC 2.1.1.163, 2.1.1.201
  a 2-demethylmenaquinol + S-adenosyl-L-methionine = a menaquinol + S-adenosyl-L-homocysteine + H(+) [RHEA:42640]
  a 2-methoxy-6-(all-trans-polyprenyl)benzene-1,4-diol + S-adenosyl-L-methionine = a 5-methoxy-2-methyl-3-(all-trans-polyprenyl)benzene-1,4-diol + S-adenosyl-L-homocysteine + H(+) [RHEA:28286]
  Function: Methyltransferase required for the conversion of demethylmenaquinol (DMKH2) to menaquinol (MKH2) and the conversion of 2-polyprenyl-6-methoxy-1,4-benzoquinol (DDMQH2) to 2-polyprenyl-3-methyl-6-methoxy-1,4-benzoquinol (DMQH2).
  Evidence for the pathway: by sequence model
